Loss of phosphorylation of MECP2 at T308

Organism: Homo sapiens
Source: Reactome R-HSA-9022535

Missense mutations of methyl-CpG-binding protein 2 (MECP2) in the vicinity of its threonine T308 phosphorylation site can negatively affect the ability of MECP2 to be phosphorylated at T308 in response to neuronal membrane depolarization (neuronal activity) (Ebert et al. 2013).
Evidence (PubMed): 23770587

Parent pathway: Loss of function of MECP2 in Rett syndrome

Steps:

Reaction 1: Active PKA, CaMK IV do not phosphorylate MECP2 mutants R306C,(R306H) at T308
Failed reaction: it does not take place, and no products form. Normal inputs: MECP2 mutants R306C,(R306H) + ATP
Location: nucleoplasm
Defective catalyst: Active PRKACA,CaMK IV, lacking its normal calcium,diacylglycerol-dependent serine/threonine kinase activity (EC 2.7.11.13)
MECP2 R306C mutant, and possibly MECP2 R306H mutant, cannot be phosphorylated at threonine residue T308 by activated calcium-dependent protein kinases PKA and CaMK IV in response to neuronal activity (Ebert et al. 2013).
Where:
  MECP2 mutants R306C,(R306H) = any of MECP2 R306C, MECP2 R306H
  MECP2 R306C = any of MECP2_e2 R306C, MeCP2_e1 R318C
  MECP2 R306H = any of MECP2_e2 R306H, MeCP2_e1 R318H
  Active PRKACA,CaMK IV = any of CAMK4:CALM1:4xCa2+, PRKACA
  CAMK4:CALM1:4xCa2+ = complex of CAMK4, CALM1:4xCa2+
  CALM1:4xCa2+ = complex of 4 Ca2+, CALM1
Evidence (PubMed): 23770587

Participating genes (4): CALM1, CAMK4, MECP2, PRKACA